Organism: Lactobacillus delbrueckii subsp. bulgaricus (strain ATCC 11842 / DSM 20081 / BCRC 10696 / JCM 1002 / NBRC 13953 / NCIMB 11778 / NCTC 12712 / WDCM 00102 / Lb 14)

Sub-pathway: 5-amino-1-(5-phospho-D-ribosyl)imidazole from N(2)-formyl-N(1)-(5-phospho-D-ribosyl)glycinamide
Step 1 of 2: Phosphoribosylformylglycinamidine synthase subunit PurL, gene purL (Ldb1440), UniProt Q1G9F8, EC 6.3.5.3
  N(2)-formyl-N(1)-(5-phospho-beta-D-ribosyl)glycinamide + L-glutamine + ATP + H2O = 2-formamido-N(1)-(5-O-phospho-beta-D-ribosyl)acetamidine + L-glutamate + ADP + phosphate + H(+) [RHEA:17129]
  Location: Cytoplasm
  Function: Part of the phosphoribosylformylglycinamidine synthase complex involved in the purines biosynthetic pathway. Catalyzes the ATP-dependent conversion of formylglycinamide ribonucleotide (FGAR) and glutamine to yield formylglycinamidine ribonucleotide (FGAM) and glutamate. The FGAM synthase complex is composed of three subunits. PurQ produces an ammonia molecule by converting glutamine to glutamate. PurL transfers the ammonia molecule to FGAR to form FGAM in an ATP-dependent manner. PurS interacts with PurQ and PurL and is thought to assist in the transfer of the ammonia molecule from PurQ to PurL.
  Evidence for the pathway: by sequence model
Step 1 of 2: Phosphoribosylformylglycinamidine synthase subunit PurQ, gene purQ (Ldb1441), UniProt Q1G9F7, EC 6.3.5.3, 3.5.1.2
  N(2)-formyl-N(1)-(5-phospho-beta-D-ribosyl)glycinamide + L-glutamine + ATP + H2O = 2-formamido-N(1)-(5-O-phospho-beta-D-ribosyl)acetamidine + L-glutamate + ADP + phosphate + H(+) [RHEA:17129]
  L-glutamine + H2O = L-glutamate + NH4(+) [RHEA:15889]
  Location: Cytoplasm
  Function: Part of the phosphoribosylformylglycinamidine synthase complex involved in the purines biosynthetic pathway. Catalyzes the ATP-dependent conversion of formylglycinamide ribonucleotide (FGAR) and glutamine to yield formylglycinamidine ribonucleotide (FGAM) and glutamate. The FGAM synthase complex is composed of three subunits. PurQ produces an ammonia molecule by converting glutamine to glutamate. PurL transfers the ammonia molecule to FGAR to form FGAM in an ATP-dependent manner. PurS interacts with PurQ and PurL and is thought to assist in the transfer of the ammonia molecule from PurQ to PurL.
  Evidence for the pathway: by sequence model
Step 2 of 2: Phosphoribosylformylglycinamidine cyclo-ligase, gene purM (Ldb1438), UniProt Q1G9G0, EC 6.3.3.1
  2-formamido-N(1)-(5-O-phospho-beta-D-ribosyl)acetamidine + ATP = 5-amino-1-(5-phospho-beta-D-ribosyl)imidazole + ADP + phosphate + H(+) [RHEA:23032]
  Location: Cytoplasm
  Evidence for the pathway: by sequence model

Sub-pathway: 5-formamido-1-(5-phospho-D-ribosyl)imidazole-4-carboxamide from 5-amino-1-(5-phospho-D-ribosyl)imidazole-4-carboxamide (10-formyl THF route)
Step 1 of 1: Bifunctional purine biosynthesis protein PurH, gene purH (Ldb1436), UniProt Q1G9G2, EC 2.1.2.3, 3.5.4.10
  (6R)-10-formyltetrahydrofolate + 5-amino-1-(5-phospho-beta-D-ribosyl)imidazole-4-carboxamide = 5-formamido-1-(5-phospho-D-ribosyl)imidazole-4-carboxamide + (6S)-5,6,7,8-tetrahydrofolate [RHEA:22192]
  IMP + H2O = 5-formamido-1-(5-phospho-D-ribosyl)imidazole-4-carboxamide [RHEA:18445]
  Evidence for the pathway: by sequence model

Sub-pathway: IMP from 5-formamido-1-(5-phospho-D-ribosyl)imidazole-4-carboxamide
Step 1 of 1: Bifunctional purine biosynthesis protein PurH, gene purH (Ldb1436), UniProt Q1G9G2, EC 2.1.2.3, 3.5.4.10
  (6R)-10-formyltetrahydrofolate + 5-amino-1-(5-phospho-beta-D-ribosyl)imidazole-4-carboxamide = 5-formamido-1-(5-phospho-D-ribosyl)imidazole-4-carboxamide + (6S)-5,6,7,8-tetrahydrofolate [RHEA:22192]
  IMP + H2O = 5-formamido-1-(5-phospho-D-ribosyl)imidazole-4-carboxamide [RHEA:18445]
  Evidence for the pathway: by sequence model

Pathway: IMP biosynthesis via de novo pathway (purine metabolism) in Lactobacillus delbrueckii subsp. bulgaricus (strain ATCC 11842 / DSM 20081 / BCRC 10696 / JCM 1002 / NBRC 13953 / NCIMB 11778 / NCTC 12712 / WDCM 00102 / Lb 14).
